FAM41AY1 (Homo sapiens): relations recorded in Comparative Toxicogenomics Database

FAM41AY1 is affected by hydralazine [PMID 17183730]; valproic acid [PMID 17183730].